Transport systems of one family in the Transporter Classification Database (Auxiliary transport proteins).

MARCH1 (MARCHF1; RNF171) of 189 aas and 2 TMSs near, but not at, the C-terninus. It is an E3 ubiquitin-protein ligase that mediates ubiquitination of the transferrin recpeotor (TFRC), CD86, FAS and MHC class II proteins, such as HLA-DR alpha and beta, and promotes their subsequent endocytosis and sorting to lysosomes via multivesicular bodies (Lapaque et al. 2009). By constitutively ubiquitinating MHC class II proteins in immature dendritic cells, it down-regulates their cell surface localizations, thus sequestering them in the intracellular endosomal system (De Gassart et al. 2008). It, and its orthologs, play roles in antiviral innate immunity (Zheng 2021) (see family description).
Example: MARCH1 of Homo sapiens
Substrates: protein
Protein: MARCHF1 (Q8TCQ1) - E3 ubiquitin-protein ligase MARCHF1 - Homo sapiens (Human) - 2 TMS - Golgi apparatus / Multi-pass membrane protein

MARCH6 of 910 aas and ~15 TMSs in a 3 + 6 + 6 TMS arrangement. It is a E3 ubiquitin-protein ligase that promotes 'Lys-48'-linked ubiquitination of target proteins, leading to their proteasomal degradation (Hassink et al. 2005). It promotes ubiquitination of DIO2, leading to its degradation (Zavacki et al. 2009) as well as of SQLE, leading to its degradation (Zelcer et al. 2014). E3 ubiquitin ligases accept ubiquitin from an E2 ubiquitin-conjugating enzyme in the form of a thioester and then directly transfer the ubiquitin to targeted substrates. It may cooperate with UBE2G1 (Hassink et al. 2005). Some members of TC family 3.A.16 (i.e., 3.A.16.1.2 and 1.5) utilize homologues as part of a multicomponent system. Doa10/MARCH6 architecture interconnects E3 ligase activity with lipid-binding transmembrane channel to regulate SQLE (Botsch et al. 2024).
Example: MARCH6 of Homo sapiens
Substrates: protein
Protein: thiL (Q60337) - Thiamine-monophosphate kinase - Methanocaldococcus jannaschii (strain ATCC 43067 / DSM 2661 / JAL-1 / JCM 10045 / NBRC 100440) (Methanococcus jannaschii)

MARCH2 (MARCHII) of 246 aas and 2 TMSs, near the C-terminus of the protein. It is an E3 ubiquitin-protein ligase that may mediate ubiquitination of TFRC and CD86, and promote their subsequent endocytosis and sorting to lysosomes via multivesicular bodies (Nakamura et al. 2005). E3 ubiquitin ligases accept ubiquitin from an E2 ubiquitin-conjugating enzyme in the form of a thioester and then directly transfer the ubiquitin to targeted substrates and may be involved in endosomal trafficking through interaction with STX6 (Bartee et al. 2004).
Example: MARCH2 of Homo sapiens
Substrates: protein
Protein: MARCHF2 (Q9P0N8) - E3 ubiquitin-protein ligase MARCHF2 - Homo sapiens (Human) - 2 TMS - Endoplasmic reticulum membrane / Multi-pass membrane protein

RING finger membrane protein of 1631 aas and 18 TMSs in an apparent 3 + 3 + 5 + 6 TMS arrangement.
Example: RING finger protein of Aspergillus sclerotialis
Substrates: protein
Protein: RJE25163.1 - RING finger membrane protein - Aspergillus sclerotialis - 15 TMS

Uncharacterized protein of 423 aas and 4 C-terminal TMSs.
Example: UP of Gossypium mustelinum
Protein: TYJ47962.1 - hypothetical protein E1A91_A01G028200v1 - Gossypium mustelinum - 4 TMS

Uncharacterized protein of 629 aas and 3 C-terminal TMSs.
Example: UP of Podila horticola
Protein: KAF9316120.1 - hypothetical protein BG003_002317 - Podila horticola - 3 TMS

Uncharacterized protein of 265 aas and 2 C-terminal TMSs.
Example: UP of Drosophila pseudoobscura
Protein: XP_001355387.2 - uncharacterized protein LOC4815994 - Drosophila pseudoobscura - 2 TMS

MARCH3, RNF173, MARCHF3, of 253 aas and 2 TMSs, close to each other and near the C-terminus of the protein.
Example: MARCH3 of Homo sapiens
Protein: MARCHF3 (Q86UD3) - E3 ubiquitin-protein ligase MARCHF3 - Homo sapiens (Human) - 2 TMS - Cytoplasmic vesicle membrane / Multi-pass membrane protein

MIR2 (K5) of human herpesvirus 8 type P (isolate GK18) (HHV-8) (Kaposi's sarcoma-associated herpesvirus). E3 ubiquitin-protein ligase promotes ubiquitination and subsequent degradation of host MHC-I, CD86, ICAM1 and CD1D molecules, to prevent lysis of infected cells by cytotoxic T-lymphocytes and NK cell. It binds target molecules through transmembrane interactions. Different features of CD86 to downregulate surface expression are responsible for binding (Trenker et al. 2021).
Example: MIR2 of Herpies viruses
Protein: K5 (P90489) - E3 ubiquitin-protein ligase MIR2 - Human herpesvirus 8 type P (isolate GK18) (HHV-8) (Kaposi's sarcoma-associated herpesvirus) - 3 TMS - Host cell membrane / Multi-pass membrane protein

The E3 ubiquitin-protein ligase of 910 aas and 15 TMSs in a 3 + 6 + 6 TMS arrangement. The last two 6 TMS units are probably duplicates of each other. The ligase promotes 'Lys-48'-linked ubiquitination of target proteins, leading to their proteasomal degradation (Hassink et al. 2005).
Example: E3 ubiquitin:protein liganse of Homo sapiens
Substrates: protein polypeptide chain
Protein: MARCHF6 (O60337) - E3 ubiquitin-protein ligase MARCHF6 - Homo sapiens (Human) - 15 TMS - Endoplasmic reticulum membrane / Multi-pass membrane protein

Uncharacterized protein of 1102 aas and up to 11 TMSs, possibly in a 5 + 6 TMS arrangement.
Example: UP of Leishmania guyanensis
Protein: CCM17934.1 - hypothetical protein, conserved - Leishmania guyanensis - 6 TMS

E3 ubiquitin-protein ligase, MARCH7 isoform X5, of 862 aas and possibly 3 C-terminal TMSs.
Example: Protein liganse of Petromyzon marinus (sea lamprey)
Protein: XP_032802017.1 - E3 ubiquitin-protein ligase MARCH7 isoform X5 - Petromyzon marinus

Uncharacterized protein of 260 aas and 2 TMSs (C-terminal).
Example: UP of Citrus sinensis
Protein: XP_006478623.1 - uncharacterized protein LOC102616298 isoform X2 - Citrus sinensis - 2 TMS

E3 ubiquitin-protein ligase MARCH2 of 207 aas and 2 C-terminal TMSs.
Example: MARCH2 of Zea mays
Substrates: protein
Protein: PWZ10394.1 - E3 ubiquitin-protein ligase MARCH2 - Zea mays - 2 TMS

Name of this entry: The MARCH Ubiquitin Ligase (MARCH) Family (TC 8.A.159).